MAP kinase
Organism: Homo sapiens
Source: UniProt family, subfamily

Members (14):
MAPK1, MAPK10, MAPK11, MAPK12, MAPK13, MAPK14, MAPK15, MAPK3, MAPK4, MAPK6, MAPK7, MAPK8, MAPK9, NLK